CERS3 mutation
KEGG variant 204219v1, Homo sapiens
Type: Loss of function
Gene: CERS3  ceramide synthase 3 isoform 2

## Variations
- mutations; OmimVar: 615276

## Networks
- Cornified envelope formation (nt06545)

## Diseases
- Autosomal recessive congenital ichthyosis (H00734)

## References
- Radner FP et al. Mutations in CERS3 cause autosomal recessive congenital ichthyosis in humans. PLoS Genet 9:e1003536 (2013) PMID:23754960
